A biochemical reaction

## Equation
dTDP-6-deoxy-D-allose + NADP+ <=> dTDP-4-oxo-6-deoxy-D-allose + NADPH + H+

## Compounds
* NADPH (C00005, C21H30N7O17P3)
* NADP+ (C00006, C21H29N7O17P3)
* H+ (C00080, H)
* dTDP-6-deoxy-D-allose (C11912, C16H26N2O15P2)
* dTDP-4-oxo-6-deoxy-D-allose (C11926, C16H24N2O15P2)

## Substrate-product pairs
* NADPH / NADP+ (RC00001)
* dTDP-6-deoxy-D-allose / dTDP-4-oxo-6-deoxy-D-allose (RC00182)

## Pathways
* Polyketide sugar unit biosynthesis (map00523)
* Metabolic pathways (map01100)
* Biosynthesis of secondary metabolites (map01110)
* Biosynthesis of nucleotide sugars (map01250)

## Modules
* dTDP-6-deoxy-D-allose biosynthesis (M00794)

The reaction described above: dTDP-6-deoxy-alpha-D-allose:NADP+ oxidoreductase
KEGG reaction R10573

## Enzymes
* dTDP-4-dehydro-6-deoxy-alpha-D-gulose 4-ketoreductase (EC 1.1.1.364)

## Orthologs
* dTDP-4-dehydro-6-deoxy-alpha-D-gulose 4-ketoreductase (tylD, gerKI, K13313)

## Cross-references
* RHEA: 39886
